carbamoyl-phosphate synthase (glutamine-hydrolysing) (EC 6.3.5.5): catalytic mechanism

Carbamoyl phosphate synthetase (CPS) catalyses the formation of carbamoyl phosphate, an intermediate in the biosynthesis of pyrimidine nucleotides and arginine, from glutamine, bicarbonate, and two molecules of MgATP. The enzyme from Escherichia coli has three separate active sites, which are connected by a molecular tunnel that is almost 100 Angstroms in length and is a heterodimeric protein that is composed of two subunits of molecular weight ~40 and ~118 kD. In the proposed reaction mechanism, ATP phosphorylates bicarbonate to form carboxy phosphate, and glutamine is hydrolysed to glutamate and ammonia. The ammonia then reacts with the carboxy phosphate intermediate to form carbamate. In the final step, a second molecule of ATP phosphorylates carbamate to produce the ultimate product, carbamoyl phosphate. Overall, three unstable intermediates (ammonia, carboxy phosphate, and carbamate) and carbamoyl phosphate are formed in a series of four separate reactions. The hydrolysis of glutamine occurs within the small subunit via a thioester intermediate. Meanwhile, the carboxyphosphate is produced from the phosphorylation of hydrogencarbonate by ATP at a site contained within the N-terminal half of the large subunit. This phosphorylation reaction is thought to trigger the reaction cascade. The ammonia migrates through the interior of the protein, where it reacts with carboxyphosphate to produce the carbamate intermediate. The carbamate intermediate is then transported through the interior of the protein to a second site within the C-terminal half of the large subunit, where it is phosphorylated by another ATP to yield the final product, carbamoyl phosphate.
Reference protein: Carbamoyl phosphate synthase large chain, carB (P00968) of Escherichia coli (strain K12); Carbamoyl phosphate synthase small chain, carA (P0A6F1) of Escherichia coli (strain K12)
Reaction: water (CHEBI:15377) + L-glutamine zwitterion (CHEBI:58359) + 2 ATP(4-) (CHEBI:30616) + hydrogencarbonate (CHEBI:17544) => 2 hydron (CHEBI:15378) + L-glutamate(1-) (CHEBI:29985) + hydrogenphosphate (CHEBI:43474) + carbamoyl phosphate(2-) (CHEBI:58228) + 2 ADP(3-) (CHEBI:456216)

Mechanism proposal 1 (rating 3 of 3): Carbamoyl phosphate synthetase (CPS) is a multi-chain, multi-domain protein that catalyses three distinct reactions in three active sites and contains one intermolecular tunnel, and one intramolecular tunnel to transport the reactive intermediates between the various active sites. The synthetase domain within the N-terminal half of the large subunit is responsible for the phosphorylation of carboxy phosphate and the subsequent nucleophilic attack by ammonia during the formation of carbamate. The phosphorylation of bicarbonate serves as the initial trigger for the rest of the reaction cascade. The hydrolysis of glutamine (to form the ammonia intermediate) occurs within the small subunit and it has demonstrated that the amide bond is cleaved via the formation of a covalent thioester intermediate with an active site cysteine residue. This ammonia is then transferred to another active site via an intermolecular tunnel. Finally, the ATP bound at the synthetase domain within the C-terminal half of the large subunit is responsible for the phosphorylation of carbamate and the final formation of carbamoyl phosphate. Finally, kinetic investigations have shown that the ligands bound to the allosteric domain (ornithine and UMP) alter the catalytic properties of CPS primarily by modulating the affinity of the ATP that phosphorylates carbamate. Although the specific conformational changes that might accompany this process are not fully elucidated, it is assumed that the synchronization mechanisms are allosterically driven. CPS can catalyze not only its full-forward reaction (reference reaction) but also any of various partial reactions, depending upon the availability of substrates. For example, in the absence of nucleotides, glutamine hydrolysis (reaction 2) occurs within the amidotransferase domain of the small subunit. In the absence of an ammonia source, bicarbonate-dependent ATP hydrolysis (reaction 3) can be monitored independently within the carboxy phosphate domain of the large subunit. Finally, when supplied with the products ADP and carbamoyl phosphate, a reversal of the last step in the mechanism occurs as an ATP synthesis reaction.
Step 1. 
References: doi:10.1021/bi020421o; The structure of carbamoyl phosphate synthetase determined to 2.1 Å resolution (PMID:10089390); Carbamoyl Phosphate Synthetase: Closure of the B-Domain as a Result of Nucleotide Binding†,‡ (PMID:10029528); doi:10.1016/s1367-5931(98)80094-x; Carbamoyl Phosphate Synthetase: Caught in the Act of Glutamine Hydrolysis†,‡ (PMID:9636022); Mutation analysis of carbamoyl phosphate synthetase: Does the structurally conserved glutamine amidotransferase triad act as a functional dyad? (PMID:18458150); doi:10.1021/bi991741j; doi:10.1074/jbc.274.32.22502; Direct demonstration of carbamoyl phosphate formation on the C-terminal domain of carbamoyl phosphate synthetase (PMID:15576558); doi:10.1074/jbc.274.40.28240; Role of Conserved Residues within the Carboxy Phosphate Domain of Carbamoyl Phosphate Synthetase† (PMID:8916922); Carbamate Transport in Carbamoyl Phosphate Synthetase: A Theoretical and Experimental Investigation (PMID:20187643); A Combined Theoretical and Experimental Study of the Ammonia Tunnel in Carbamoyl Phosphate Synthetase (PMID:19569682); Resolving the Fluorescence Response ofEscherichia coliCarbamoyl Phosphate Synthetase: Mapping Intra- and Intersubunit Conformational Changes† (PMID:17209549); doi:10.1021/bi011121u; doi:10.1021/ja990063l; doi:10.1021/bi992772h; doi:10.1021/bi991805q; The Amidotransferase Family of Enzymes: Molecular Machines for the Production and Delivery of Ammonia† (PMID:10387030)

Catalytic residues:
- Glu841 (Glu841 in PDB 1bxr chain C, CATH 3.30.470.20): metal ligand
- His243 (His243 in PDB 1bxr chain C, CATH 3.30.470.20): proton shuttle (general acid/base)
- Asn283 (Asn283 in PDB 1bxr chain C, CATH 3.30.470.20): electrostatic stabiliser
- Asn301 (Asn301 in PDB 1bxr chain C, CATH 3.30.470.20): metal ligand
- Cys269 (Cys269 in PDB 1bxr chain D, CATH 3.40.50.880): covalent catalysis, proton shuttle (general acid/base)
- His353 (His353 in PDB 1bxr chain D, CATH 3.40.50.880): proton shuttle (general acid/base)
- Glu299 (Glu299 in PDB 1bxr chain C, CATH 3.30.470.20): metal ligand
- Lys202 (Lys202 in PDB 1bxr chain C, CATH 3.30.470.20): electrostatic stabiliser
- Glu355 (Glu355 in PDB 1bxr chain D, CATH 3.40.50.880): steric role
- Gln285 (Gln285 in PDB 1bxr chain C, CATH 3.30.470.20): metal ligand
- Arg129 (Arg129 in PDB 1bxr chain C, CATH 3.30.470.20): electrostatic stabiliser
- Arg169 (Arg169 in PDB 1bxr chain C, CATH 3.30.470.20): electrostatic stabiliser
- Glu215 (Glu215 in PDB 1bxr chain C, CATH 3.30.470.20): steric role
- Gln829 (Gln829 in PDB 1bxr chain C, CATH 3.30.470.20): metal ligand
- Glu761 (Glu761 in PDB 1bxr chain C, CATH 3.30.470.20): steric role
- Asn843 (Asn843 in PDB 1bxr chain C, CATH 3.30.470.20): metal ligand
- Arg715 (Arg715 in PDB 1bxr chain C, CATH 3.30.470.20): electrostatic stabiliser
- Gly721 (Gly721 in PDB 1bxr chain C, CATH 3.30.470.20), main-N: electrostatic stabiliser
- Gly722 (Gly722 in PDB 1bxr chain C, CATH 3.30.470.20), main-N: electrostatic stabiliser
- Arg848 (Arg848 in PDB 1bxr chain C, CATH 3.30.470.20): electrostatic stabiliser
- Arg303 (Arg303 in PDB 1bxr chain C, CATH 3.30.470.20): electrostatic stabiliser
